UMP biosynthesis via salvage pathway in Streptococcus pneumoniae (strain Hungary19A-6)

Class: Pyrimidine metabolism

Sub-pathway: UMP from uridine
Step 1 of 1: Uridine kinase, gene udk (SPH_1326), UniProt B1IC10, EC 2.7.1.48
  uridine + ATP = UMP + ADP + H(+) [RHEA:16825]
  cytidine + ATP = CMP + ADP + H(+) [RHEA:24674]
  Location: Cytoplasm
  Evidence for the pathway: by sequence model
